LCN1
Organism: Homo sapiens
Protein name: Lipocalin-1

Receptors in cell-cell communication lists:
LMBR1L (Protein LMBR1L): listed by CellTalkDB, Cellinker (via LIANA), ConnectomeDB2025, ICELLNET (via LIANA), ICELLNET v2, LIANA consensus, LRdb, NicheNet v2, OmniPath ligrecextra, Ramilowski 2015, connectomeDB2020, iTALK; secreted ligand; literature supported; PMID 11287427